Relations of Homo sapiens SNORD51 in Comparative Toxicogenomics Database, through Pathway Commons

SNORD51 is affected by (-)-epigallocatechin 3-gallate [PMID 22079256]; Lactic Acid [PMID 30851411]; gold molecular entity [PMID 34973136]; methylisothiazolinone [PMID 31629900]; phorbol 13-acetate 12-myristate [PMID 31068361]; potassium chromate [PMID 22079256]; valproic acid [PMID 29154799].